OptFlux repository model iTZ479: Serine Metabolism
Organism: Thermotoga maritima MSB8
1 reaction and 1 gene.

1. glycerate dehydrogenase (GLYD)
   H+ + Hydroxypyruvate + NADH ⇌ (R)-Glycerate + NAD+  (cytoplasm)
   Genes: TM_1401